EC 2.7.7.47: streptomycin 3''-adenylyltransferase (BRENDA) (part 1 of 2)
Reaction: ATP + streptomycin = diphosphate + 3''-adenylylstreptomycin
Class: Transferases > Transferring phosphorus-containing groups > Nucleotidyltransferases
Synonyms: AAD (3''), aadA, AadA6, aminoglycoside 3''-adenylyltransferase, aminoglycoside 3'-adenyltransferase, aminoglycoside adenyltransferase, aminoglycoside adenyltransferase A, aminoglycoside adenyltransferase type A, ANT(3'')-Ii/AAC(6')-IId, SMATase, str, streptomycin adenylate synthetase, streptomycin adenyltransferase, streptomycin adenylylase, streptomycin adenylyltransferase, streptomycin-spectinomycin adenylyltransferase

Protein in Escherichia coli: strain W, AB1932 [Harwood 1969]; K12 W1895 HfrC [Kono 1987]; JM109 and C600 [Kazama 1996]; studied in [Jana 2005a, Jana 2005b, Jana 2006, Mathew 2009, Singh 2010, Ahmed 2009b]; aadA1 (B6ECG5), aadB (B7TR24), aadA2 (Q51348), aadA1 (Q5DUC3), aadA12 (Q5UNL3), aadA1 (Q79JG0), aadA2 (Q9F7C0), aadA7 (Q9L799), aadA5 (Q9R3A9) (aadA1 (B6ECG5): aadA1, fragment; aadB (B7TR24): aadB, fragment; aadA2 (Q51348): aadA2; aadA1 (Q5DUC3): aadA1; aadA12 (Q5UNL3): aadA12; aadA1 (Q79JG0): aadA1; aadA2 (Q9F7C0): aadA2; aadA7 (Q9L799): aadA7; aadA5 (Q9R3A9): aadA5) [Ajiboye 2009]
Natural substrates and products in Escherichia coli: ATP + streptomycin -> diphosphate + 3''-adenylylstreptomycin (enzyme leads to resistance, destroys the inhibitory activity of streptomycin) [Harwood 1969, Kono 1987]; ATP + streptomycin -> diphosphate + 3''-adenylylstreptomycin [Kazama 1996]; ATP + streptomycin -> diphosphate + 3''-adenylylstreptomycin (important mechanism of streptomycin modification is through ATP-dependent O -adenylation) [Jana 2005a]
Substrates and products in Escherichia coli: ATP + bluensomycin -> diphosphate + 3''-adenylylbluensomycin [Harwood 1969]; ATP + spectinomycin -> diphosphate + 9-adenylylspectinomycin [Harwood 1969, Kazama 1996]; ATP + streptobiosamine -> diphosphate + 3''-adenylylstreptobiosamine (degradation product streptomycin) [Harwood 1969]; ATP + streptomycin -> diphosphate + 3''-adenylylstreptomycin [Harwood 1969, Kono 1987, Jana 2005b, Jana 2006]; ADP, AMP, UTP, GTP, CTP, TTP, dAMP, adenine, adenosine, S-adenosyl methionine, dADP and ADPglucose are ineffective, streptidine cannot be adenylated by the enzyme, kanamycin and neomycin are not adenylated [Harwood 1969]; ATP + streptomycin -> diphosphate + 3''-adenylylstreptomycin (sequential mechanism, ordered substrate binding where ATP binds first and then streptomycin and diphosphate is released prior to formation of AMP-streptomycin) [Jana 2005a]
Cofactors in Escherichia coli: ATP [Harwood 1969]; dATP [Harwood 1969]; ADP, AMP, adenosine, adenine other nucleoside triphosphates or other deoxyadenine-containing compounds cannot replace ATP [Harwood 1969]
Metals and ions in Escherichia coli: Mg2+ (required for activity in vitro) [Harwood 1969]; Ni2+, Co2+, Ca2+, Zn2+ and Mn2+ cannot replace Mg2+ [Harwood 1969]; Mg2+ (assay with 1.25 mM MgCl) [Jana 2006]
Activators (+) in Escherichia coli: 2-mercaptoethanol (enhances the degree of streptomycin inactivation) [Harwood 1969]; Tris-HCl [Harwood 1969]
Inhibitors (-) in Escherichia coli: neomycin (non-competitive versus streptomycin and uncompetitive versus ATP) [Jana 2005a]; tobramycin (non-competitive versus streptomycin and uncompetitive versus ATP) [Jana 2005a]
KM in Escherichia coli: 0.00032 mM for streptomycin (pH 7.8, 37°C) [Kono 1987]
Specific activity in Escherichia coli: 0.0115 µmol/min/mg [Jana 2005b]
Function in Escherichia coli: physiological function (aminoglycoside 3'-adenyltransferase confers resistance to streptomycin and spectinomycin) [Mathew 2009]; physiological function (aminoglycoside 3''-adenylyltransferase confers resistance to streptomycin and spectinomycin) [Singh 2010]; physiological function (aminoglycoside adenylyltransferase type aadA1, aadA2, aadA5, aadA7, and aadA23 confers resistance to streptomycin and spectinomycin, type aac3-Id to gentamicin and sisomicin) [Ahmed 2009b]
Localisation in Escherichia coli: extrachromosomal DNA (resistance factor RE130, extrachromosomal genetic element) [Harwood 1969]; periplasm (periplasmic space) [Harwood 1969]
Subunits in Escherichia coli: x * 49000, SDS-PAGE [Jana 2005b]
Molecular weight in Escherichia coli: 49000 Da (x * 49000, SDS-PAGE) [Jana 2005b]
pH optimum in Escherichia coli: 8.3 [Harwood 1969]; 9 [Kono 1987]; 7.8 (assay at) [Jana 2006]
Temperature optimum in Escherichia coli: 50 °C [Kono 1987]; 37 °C (assay at) [Jana 2006]
pI in Escherichia coli: 5.2 (isoelectric focusing) [Kono 1987]
Stability in Escherichia coli: retention of 90% native-like secondary structure at 0.5 M guanidine hydrochloride, loss of 50% and 75% of secondary structure and 35% and 60% of activity at 0.75 M and 1.5 M guanidine hydrochloride, respectively, at 6 M guanidine hydrochloride loss of secondary structure and activity [Jana 2006]
Cloning in Escherichia coli: thioredoxin-His6-tagged SMATase fusion protein is produced in a bacterial intracellular expression system mainly in a soluble form [Jana 2005b]; into the vector pGEM-T for sequencing [Mathew 2009]; the plastid expression vector pPRV111A carrying the aadA gene encoding aminoglycoside 3''-adenylyltransferase is used for plastid transformation in Solanum melongena [Singh 2010]
Application in Escherichia coli: medicine (common community-acquired human drug-resistant infections are caused by bacterial strains that harbor mobile drug resistance determinants of identical sequences that are found in diverse bacterial species from varied animal sources worldwide) [Ajiboye 2009]; agriculture (aminoglycoside 3''-adenylyltransferase confers resistance to streptomycin and spectinomycin) [Singh 2010]
Names used in Escherichia coli: SMATase [Jana 2005b, Jana 2006]; streptomycin adenylyltransferase [Jana 2006]; aminoglycoside adenyltransferase [Ajiboye 2009]; aminoglycoside adenyltransferase A [Ajiboye 2009]; aminoglycoside 3'-adenyltransferase [Mathew 2009]; aminoglycoside 3''-adenylyltransferase [Singh 2010]; aminoglycoside adenyltransferase (types aadA1, aadA2, aadA5, aadA7, aadA23, aac3-Id) [Ahmed 2009b]

Protein in Pseudomonas aeruginosa: aadA2b (Q59694) (PAO4141, nucleotide sequence of InC) [Kazama 1996]; aadA6 (Q9RGC2) [Papadovasilaki 2015]
Natural substrates and products in Pseudomonas aeruginosa: ATP + streptomycin -> diphosphate + 3''-adenylylstreptomycin [Kazama 1996]
Substrates and products in Pseudomonas aeruginosa: ATP + spectinomycin -> diphosphate + 9-adenylylspectinomycin [Kazama 1996]; ATP + spectinomycin -> diphosphate + adenylylspectinomycin [Papadovasilaki 2015]; ATP + streptomycin -> diphosphate + adenylylstreptomycin [Papadovasilaki 2015]; no substrates: kanamycin A, gentamycin, and amikacin [Papadovasilaki 2015]
Metals and ions in Pseudomonas aeruginosa: MgCl2 (required, at least 5 mM) [Papadovasilaki 2015]
Inhibitors (-) in Pseudomonas aeruginosa: kanamycin A (competitive) [Papadovasilaki 2015]; streptomycin (strong substrate inhibition at 1mM MgCl2) [Papadovasilaki 2015]
KM in Pseudomonas aeruginosa: 0.0002 mM for spectinomycin (C-terminal deletion mutant, pH 7.5, 23°C) [Papadovasilaki 2015]; 0.0004 mM for spectinomycin (wild-type, pH 7.5, 23°C) [Papadovasilaki 2015]; 0.0018 mM for streptomycin (wild-type, pH 7.5, 23°C) [Papadovasilaki 2015]; 0.0033 mM for streptomycin (C-terminal deletion mutant, pH 7.5, 23°C) [Papadovasilaki 2015]; 0.0105 mM for ATP (C-terminal deletion mutant, pH 7.5, 23°C) [Papadovasilaki 2015]; 0.011 mM for ATP (wild-type, pH 7.5, 23°C) [Papadovasilaki 2015]
kcat in Pseudomonas aeruginosa: 0.26 s-1 for spectinomycin (C-terminal deletion mutant, pH 7.5, 23°C) [Papadovasilaki 2015]; 0.41 s-1 for ATP (C-terminal deletion mutant, pH 7.5, 23°C) [Papadovasilaki 2015]; 0.47 s-1 for streptomycin (C-terminal deletion mutant, pH 7.5, 23°C) [Papadovasilaki 2015]; 0.61 s-1 for ATP (wild-type, pH 7.5, 23°C) [Papadovasilaki 2015]; 0.63 s-1 for spectinomycin (wild-type, pH 7.5, 23°C) [Papadovasilaki 2015]; 0.66 s-1 for streptomycin (wild-type, pH 7.5, 23°C) [Papadovasilaki 2015]
kcat/KM in Pseudomonas aeruginosa: 39 mM-1 s-1 for ATP (C-terminal deletion mutant, pH 7.5, 23°C) [Papadovasilaki 2015]; 55 mM-1 s-1 for ATP (wild-type, pH 7.5, 23°C) [Papadovasilaki 2015]; 140 mM-1 s-1 for streptomycin (C-terminal deletion mutant, pH 7.5, 23°C) [Papadovasilaki 2015]; 370 mM-1 s-1 for streptomycin (wild-type, pH 7.5, 23°C) [Papadovasilaki 2015]; 1300 mM-1 s-1 for spectinomycin (C-terminal deletion mutant, pH 7.5, 23°C) [Papadovasilaki 2015]; 1600 mM-1 s-1 for spectinomycin (wild-type, pH 7.5, 23°C) [Papadovasilaki 2015]
Specific activity in Pseudomonas aeruginosa: 1.3 µmol/min/mg (wild-type, pH 7.5, 23°C) [Papadovasilaki 2015]
Variants in Pseudomonas aeruginosa: generation of a carboxy-terminal truncated variant molecule, residues 1-264. The truncated residues have little influence on protein folding, whereas they have a positive effect on the enzymic activity and stabilize dimers at high protein concentrations [Papadovasilaki 2015]
Subunits in Pseudomonas aeruginosa: dimer (and monomer, dynamic light scattering) [Papadovasilaki 2015]; monomer (and dimer, dynamic light scattering) [Papadovasilaki 2015]
Molecular weight in Pseudomonas aeruginosa: 30000 Da (SDS-PAGE) [Kazama 1996]
Thermal stability in Pseudomonas aeruginosa: 49.5 °C (melting temperature, wild-type) [Papadovasilaki 2015]; 51 °C (melting temperature, C-terminal deletion mutant) [Papadovasilaki 2015]
Crystal structure in Pseudomonas aeruginosa: homology modeling of structure, and ternary complex with ATP and streptomycin or spectinomycin [Papadovasilaki 2015]
Cloning in Pseudomonas aeruginosa: gene aadA2B isolated from integron InC as a gene cassette, Escherichia coli cells transformed by electroporation [Kazama 1996]; expression in Escherichia coli [Papadovasilaki 2015]
Purification in Pseudomonas aeruginosa: recombinant protein [Papadovasilaki 2015]
Names used in Pseudomonas aeruginosa: AadA6 [Papadovasilaki 2015]

Protein in Serratia marcescens: studied in [Kim 2006, Prabhu 2020, Prabhu 2017]
Natural substrates and products in Serratia marcescens: ATP + streptomycin -> diphosphate + 3''-adenylylstreptomycin [Prabhu 2020, Prabhu 2017]
Substrates and products in Serratia marcescens: ATP + spectinomycin -> diphosphate + 9-adenylylspectinomycin [Kim 2006]; ATP + streptomycin -> diphosphate + 3''-adenylylstreptomycin (bifunctional enzyme, adenylation of aminoglycoside antibiotics takes place at the ANT(3'')-Ii domain, aceylation of aminoglycoside antibiotics takes place at the AAC(6')-domain) [Kim 2006]; adenyltransferase domain is highly specific for spectinomycin and streptomycin and catalyzes the reaction by a Theorell-Chance kinetic mechanism, where ATP binds to the enzyme prior to the aminoglycoside and the modified antibiotic is the last product to be released [Kim 2006]
Metals and ions in Serratia marcescens: Mg2+ (assay with 15 mM MgCl2) [Kim 2006]; Mg2+ (dependent on) [Prabhu 2020]
Inhibitors (-) in Serratia marcescens: 9-O-(adenosine-5'-phophoryl)spectinomycin (product inhibition of ANT(3'')-Ii domain) [Kim 2006]; AMP-CPP (dead-end inhibition of ANT(3'')-Ii domain) [Kim 2006]; kanamycin A (dead-end inhibition of ANT(3'')-Ii domain) [Kim 2006]; (1R,4R)-4-[3-[(5)-([4-[amino(iminimyl)methyl]phenyl]amino)(carboxylato)methyl]-5-ethoxylphenoxy]-1-methypiperidin-1-ium [Prabhu 2017]; (1S,3S,4R)-4-[2-(2-chlorophenoxy)-5,7-dihydroxy-4-oxo-4H-chromen-8-yl]-3-hydroxy-1-methylpiperidin-1-ium [Prabhu 2017]; 2-(1-(2-(4-methylpiperazin-1-yl)acetyl)-3-oxopiperazin-2-yl)-N-phenylacetamide [Prabhu 2017]; 2-[[4-[[(4R)-3[(3R)-3-azaniumyl]-4-(2-fluorophenyl)butanoyl]-(1,3-thiazolidin-4-yl]formamido]methyl)phenyl]acetate [Prabhu 2017]; N-(4-fluorophenyl)-2-(1-(2-(4-methylpiperazin-1-yl)acetyl)-3-oxopiperazin-2-yl)acetamide [Prabhu 2017]
Ki in Serratia marcescens: 0.004 mM for kanamycin A (dead-end inhibition of ANT(3'')-Ii domain, substrate 0.02 mM spectinomycin, competitive inhibition) [Kim 2006]; 0.01 mM for kanamycin A (Kii = 0.01 mM, dead-end inhibition of ANT(3'')-Ii domain, substrate 0.1 mM ATP, uncompetitive inhibition) [Kim 2006]; 0.017 mM for AMP-CPP (dead-end inhibition of ANT(3'')-Ii domain, substrate 0.1 mM ATP, competitive inhibition) [Kim 2006]; 0.021 mM for AMP-CPP (dead-end inhibition of ANT(3'')-Ii domain, substrate 0.02 mM spectinomycin, Kii = 0.031 mM, noncompetitive/mixed inhibition) [Kim 2006]; 0.076 mM for 9-O-(adenosine-5'-phophoryl)spectinomycin (Kii = 0.089, product inhibition of ANT(3'')-Ii domain, substrate 0.02 mM spectinomycin, noncompetitive/mixed inhibition) [Kim 2006]; 0.093 mM for 9-O-(adenosine-5'-phophoryl)spectinomycin (product inhibition of ANT(3'')-Ii domain, substrate 0.1 mM ATP, competitive inhibition) [Kim 2006]
KM in Serratia marcescens: 0.0013 mM for streptomycin (kinetic parameter of the ANT(3'')-Ii domain of the enzyme) [Kim 2006]; 0.0014 mM for spectinomycin (kinetic parameter of the ANT(3'')-Ii domain of the enzyme) [Kim 2006]; 0.014 mM for ATP (kinetic parameter of the ANT(3'')-Ii domain of the enzyme) [Kim 2006]
kcat in Serratia marcescens: 0.5 s-1 for ATP (turnover number of ANT(3'')-Ii domain) [Kim 2006]; 0.5 s-1 for spectinomycin (turnover number of ANT(3'')-Ii domain) [Kim 2006]; 0.6 s-1 for streptomycin (turnover number of ANT(3'')-Ii domain) [Kim 2006]
Subunits in Serratia marcescens: x * 29113, calculated from amino acid sequence [Prabhu 2017]
pH optimum in Serratia marcescens: 7.5 (assay at) [Kim 2006]
Temperature optimum in Serratia marcescens: assay is performed at room temperature [Kim 2006]
pI in Serratia marcescens: 4.9 (calculated from amino acid sequence) [Prabhu 2017]
Cloning in Serratia marcescens: cloned in Escherichia coli BL21 [Kim 2006]
Purification in Serratia marcescens: DEAE anion-exchange column and gentamycin affinity column [Kim 2006]
Names used in Serratia marcescens: ANT(3'')-Ii/AAC(6')-IId [Kim 2006]; streptomycin adenylyltransferase [Prabhu 2020]

Protein in Salmonella enterica subsp. enterica serovar Typhimurium: studied in [Ahmed 2009a, Ajiboye 2009]; aadA (Q8ZPX9) [Chen 2015]
Substrates and products in Salmonella enterica subsp. enterica serovar Typhimurium: ATP + spectinomycin -> diphosphate + 9-adenylylspectinomycin [Chen 2015]; ATP + streptomycin -> diphosphate + 3''-adenylylstreptomycin [Chen 2015]
Function in Salmonella enterica subsp. enterica serovar Typhimurium: physiological function (aminoglycoside adenyltransferase type A confers resistance to streptomycin and spectinomycin) [Ahmed 2009a]
Variants in Salmonella enterica subsp. enterica serovar Typhimurium: D182A (mutation reduces the MIC of streptomycin and spectinomycin) [Chen 2015]; D182N (mutation reduces the MIC of streptomycin and spectinomycin) [Chen 2015]; E87A (mutation reduces the MIC of streptomycin and spectinomycin to that of an AadA null strain) [Chen 2015]; E87Q (mutation reduces the MIC of streptomycin and spectinomycin to that of an AadA null strain) [Chen 2015]; K205A (mutation reduces the MIC of streptomycin and spectinomycin) [Chen 2015]; R192A (mutation reduces the MIC of streptomycin and spectinomycin) [Chen 2015]; W112A (mutation reduces the MIC of spectinomycin to that of an AadA null strain and reduces the MIC of streptomycin) [Chen 2015]; W112F (mutation reduces the MIC of spectinomycin to that of an AadA null strain and reduces the MIC of streptomycin) [Chen 2015]
Subunits in Salmonella enterica subsp. enterica serovar Typhimurium: monomer (small-angle X-ray scattering) [Chen 2015]
pI in Salmonella enterica subsp. enterica serovar Typhimurium: 5 (calculated) [Chen 2015]
Crystal structure in Salmonella enterica subsp. enterica serovar Typhimurium: to 2.5 A resolution. AadA consists of a nucleotidyltransferase domain and an alpha-helical bundle domain. AadA crystallizes as a monomer. ATP binding has to occur before binding of the aminoglycoside substrate, and ATP binding repositions the two domains for aminoglycoside binding in the interdomain cleft [Chen 2015]
Application in Salmonella enterica subsp. enterica serovar Typhimurium: diagnostics (studying the antimicrobial susceptibility phenotypes and the genetic basis of resistance are important epidemiological tools to determine potential sources of infections) [Ahmed 2009a]; medicine (common community-acquired human drug-resistant infections are caused by bacterial strains that harbor mobile drug resistance determinants of identical sequences that are found in diverse bacterial species from varied animal sources worldwide) [Ajiboye 2009]
Names used in Salmonella enterica subsp. enterica serovar Typhimurium: aminoglycoside adenyltransferase type A [Ahmed 2009a]; aminoglycoside adenyltransferase A [Ajiboye 2009]; aadA [Chen 2015]

Protein in Salmonella enterica: studied in [Stern 2018]
Natural substrates and products in Salmonella enterica: ATP + spectinomycin -> diphosphate + 9-adenylylspectinomycin [Stern 2018]; ATP + streptomycin -> diphosphate + 3''-adenylylstreptomycin [Stern 2018]
Metals and ions in Salmonella enterica: Mg2+ (required) [Stern 2018]
Variants in Salmonella enterica: D178A (the mutation destabilizes the enzyme leading to reduced melting temperature (47 C). When titrated with streptomycin, temperature stabilization occurs at higher streptomycin concentration compared with wild type, indicating weaker binding affinity) [Stern 2018]; E87Q (the nonadenylating mutant can hydrolyze ATP in the presence of streptomycin. The mutant does not convey resistance to streptomycin but still binds ATP and streptomycin, although with 4 and 20fold lower affinity than the wild type enzyme) [Stern 2018]; W173A (the mutation destabilizes the enzyme leading to reduced melting temperature (50 C). When titrated with streptomycin, temperature stabilization occurs at higher streptomycin concentration compared with wild type, indicating weaker binding affinity) [Stern 2018]
Thermal stability in Salmonella enterica: 52 °C (melting temperature) [Stern 2018]
Crystal structure in Salmonella enterica: wild type enzyme complexed with ATP, magnesium, and streptomycin, sitting drop vapor diffusion method, using 10% (w/v) PEG 20,000, 20% (v/v) PEG monomethyl ether 550, 0.1 M MOPS/HEPES-Na, pH 7.5. Mutant enzyme E87Q complexed with ATP and streptomycin or dihydrostreptomycin, sitting drop vapor diffusion method, using 20% (w/v) PEG 6000, 0.2 M CaCl2, and 0.1 M HEPES, pH 7.5 [Stern 2018]
Names used in Salmonella enterica: aadA [Stern 2018]; aminoglycoside (3'')(9) adenylyltransferase [Stern 2018]; aminoglycoside adenylyltransferase [Stern 2018]

Protein in Bacillus subtilis: Marburg168 BD224 [Kono 1987]
Natural substrates and products in Bacillus subtilis: ATP + streptomycin -> diphosphate + 3''-adenylylstreptomycin (enzyme leads to resistance, destroys the inhibitory activity of streptomycin) [Kono 1987]
Substrates and products in Bacillus subtilis: ATP + streptomycin -> diphosphate + 3''-adenylylstreptomycin [Kono 1987]; does not adenylate spectinomycin, enzyme might be identical to AAD aminoglycoside 3''-adenylyltransferase [Kono 1987]
KM in Bacillus subtilis: 0.00008 mM for streptomycin (pH 7.8, 37°C) [Kono 1987]
Specific activity in Bacillus subtilis: 0.000046 µmol/min/mg (streptomycin) [Kono 1987]
Localisation in Bacillus subtilis: chromosome [Kono 1987]
Molecular weight in Bacillus subtilis: 35000 Da [Kono 1987]
pH optimum in Bacillus subtilis: 8 [Kono 1987]
Temperature optimum in Bacillus subtilis: 35 °C [Kono 1987]
pI in Bacillus subtilis: 6 (isoelectric focusing) [Kono 1987]

Protein in Acinetobacter baumannii: HMPREF0010_03206 (D0CEM6), ABUW_3754 (Q2FD58) [Zhang 2017]
Natural substrates and products in Acinetobacter baumannii: ATP + spectinomycin -> diphosphate + 9-adenylylspectinomycin [Zhang 2017]; ATP + streptomycin -> diphosphate + 3''-adenylylstreptomycin [Zhang 2017]
Function in Acinetobacter baumannii: malfunction (enzyme inactivation decreases streptomycin and spectinomycin resistance by 16fold and 2fold, respectively) [Zhang 2017]; physiological function (the enzyme supports streptomycin and spectinomycin resistance) [Zhang 2017]
Cloning in Acinetobacter baumannii: expressed in Escherichia coli DH5alpha cells [Zhang 2017]
Purification in Acinetobacter baumannii: His-Bind protein column chromatography and Superdex 200 gel filtration [Zhang 2017]
Names used in Acinetobacter baumannii: ANT(3'')-II [Zhang 2017]

Protein in Enterococcus faecalis: aadA (Q71UU1) (W4770, aadA nucleotide sequence) [Clark 1999]
Natural substrates and products in Enterococcus faecalis: ATP + streptomycin -> diphosphate + 3''-adenylylstreptomycin [Clark 1999]
Substrates and products in Enterococcus faecalis: ATP + spectinomycin -> diphosphate + 9-adenylylspectinomycin [Clark 1999]; ATP + tetracyclin -> diphosphate + 3''adenylyltetracyclin [Clark 1999]; no resistance to ampicillin, chloramphenicol, ciprofloxacin, gentamicin, imipenem, penicillin, quinupristin/dalfopristin, rifampin, teicoplanin, and vancomycin mediated [Clark 1999]
Cloning in Enterococcus faecalis: aadA resistence gene transferred vi filter mating from Enterococcus faecalis W4770 to Enterococcus faecalis JH2-2, PCR amplified aadA gene cloned into vector pCRII and transformed into Escherichia coli DH5-alpha [Clark 1999]
Application in Enterococcus faecalis: medicine (streptomycin continues to be an important drug for synergistic therapy of serious enterococcal infections) [Clark 1999]

Protein in Corynebacterium glutamicum: LP-6 [Tauch 2002]
Natural substrates and products in Corynebacterium glutamicum: ATP + streptomycin -> diphosphate + 3''-adenylylstreptomycin [Tauch 2002]
Substrates and products in Corynebacterium glutamicum: ATP + spectinomycin -> diphosphate + 9-adenylylspectinomycin (inactivation of the antibiotic by adenylating the 9-hydroxyl-group) [Tauch 2002]; ATP + tetracyclin -> diphosphate + 3''adenylyltetracyclin [Tauch 2002]
Molecular weight in Corynebacterium glutamicum: 31000 Da (deduced from open reading frame) [Tauch 2002]
Cloning in Corynebacterium glutamicum: 27.8 kb R-plasmid pTET3 gene cassette aadA9, antibiotic resistance region identified in Mycobacterium fortuitum, cloned in Escherichia coli DH5alphaMCR [Tauch 2002]
Names used in Corynebacterium glutamicum: aminoglycoside adenyltransferase [Tauch 2002]

Protein in Acinetobacter gyllenbergii / Acinetobacter junii / Acinetobacter parvus / Acinetobacter pittii / Acinetobacter ursingii: studied in [Zhang 2017]
Natural substrates and products in Acinetobacter gyllenbergii / Acinetobacter junii / Acinetobacter parvus / Acinetobacter pittii / Acinetobacter ursingii: ATP + spectinomycin -> diphosphate + 9-adenylylspectinomycin [Zhang 2017]; ATP + streptomycin -> diphosphate + 3''-adenylylstreptomycin [Zhang 2017]
Function in Acinetobacter gyllenbergii / Acinetobacter junii / Acinetobacter parvus / Acinetobacter pittii / Acinetobacter ursingii: physiological function (the enzyme supports streptomycin and spectinomycin resistance) [Zhang 2017]
Cloning in Acinetobacter gyllenbergii / Acinetobacter junii / Acinetobacter parvus / Acinetobacter pittii / Acinetobacter ursingii: expressed in Escherichia coli DH5alpha cells [Zhang 2017]
Purification in Acinetobacter gyllenbergii / Acinetobacter junii / Acinetobacter parvus / Acinetobacter pittii / Acinetobacter ursingii: His-Bind protein column chromatography and Superdex 200 gel filtration [Zhang 2017]
Names used in Acinetobacter gyllenbergii / Acinetobacter junii / Acinetobacter parvus / Acinetobacter pittii / Acinetobacter ursingii: ANT(3'')-II [Zhang 2017]

Protein in Acinetobacter sp. NIPH 758 (IIb): F971_03274 (N8W714) [Zhang 2017]
Natural substrates and products in Acinetobacter sp. NIPH 758 (IIb): ATP + spectinomycin -> diphosphate + 9-adenylylspectinomycin [Zhang 2017]; ATP + streptomycin -> diphosphate + 3''-adenylylstreptomycin [Zhang 2017]
Function in Acinetobacter sp. NIPH 758 (IIb): physiological function (the enzyme supports streptomycin and spectinomycin resistance) [Zhang 2017]
Cloning in Acinetobacter sp. NIPH 758 (IIb): expressed in Escherichia coli DH5alpha cells [Zhang 2017]
Purification in Acinetobacter sp. NIPH 758 (IIb): His-Bind protein column chromatography and Superdex 200 gel filtration [Zhang 2017]
Names used in Acinetobacter sp. NIPH 758 (IIb): ANT(3'')-II [Zhang 2017]

Protein in Enterococcus casseliflavus: str (Q58M14) (HZ95) [Chen 2006]
Variants in Enterococcus casseliflavus: amino acid sequence of str is 80.3% and 13.9% identical to 6'-streptomycin adenylyltransferase (aadE) and 3'-streptomycin adenylyltransferase (aadA), respectively, from Enterococcus [Chen 2006]; amino acid sequence shows 100% identity to plasmid-mediated streptomycin adenylyltransferase gene from Lactococcus lactis [Chen 2006]
Cloning in Enterococcus casseliflavus: streptomycin adenylyltransferase gene isolated from unconjugative plasmids of Enterococcus casseliflavus HZ95 is cloned in Escherichia coli DH5alpha [Chen 2006]
Names used in Enterococcus casseliflavus: str [Chen 2006]; streptomycin adenylyltransferase [Chen 2006]

Protein in Gossypium hirsutum: gene modified crop, GM cotton events MON 531, MON 15985, MON 88913 [Randhawa 2009]
Function in Gossypium hirsutum: physiological function (aminoglycoside 3'-adenyltransferase confers resistance to spectinomycin) [Randhawa 2009]
Application in Gossypium hirsutum: analysis (the developed multiplex PCR assay is useful in verifying the GM status of a sample irrespective of the crop and GM trait) [Randhawa 2009]
Names used in Gossypium hirsutum: aadA [Randhawa 2009]; aminoglycoside 3'-adenyltransferase (aadA is used as marker gene in gene modified crop) [Randhawa 2009]

References:
[Harwood 1969] Harwood, J.H.; Smith, D.H. Resistance factor-mediated streptomycin resistance (1969), J. Bacteriol., 97, 1262-1271.
[Kono 1987] Kono, M.; Ohmiya, K.; Kanda, T.; Noguchi, N.; O'Hara, K Purification and characterization of chromosomal streptomycin adenylyltransferase from derivatives of Bacillus subtilis Marburg 168 (1987), FEMS Microbiol. Lett., 40, 223-228.
[Kazama 1996] Kazama, H.; Kizu, K.; Iwasaki, M.; Hamashima, H.; Sasatsu, M.; Arai, T. A new gene, aadA2b, encoding an aminoglycoside adenylyltransferase, AAD(3")(9), isolated from integron InC in Pseudomonas aeruginosa (1996), Microbios, 86, 77-83.
[Clark 1999] Clark, N.C.; Olsvik, O.; Swenson, J.M.; Spiegel, C.A.; Tenover, F.C. Detection of a streptomycin/spectinomycin adenylyltransferase gene (aadA) in Enterococcus faecalis (1999), Antimicrob. Agents Chemother., 43, 157-160.
[Tauch 2002] Tauch, A.; Goetker, S.; Puehler, A.; Kalinowski, J.; Thierbach, G. The 27.8-kb R-plasmid pTET3 from Corynebacterium glutamicum encodes the aminoglycoside adenyltransferase gene cassette aadA9 and the regulated tetracycline efflux system Tet 33 flanked by active copies of the widespread insertion sequence IS6100 (2002), Plasmid, 48, 117-129.
[Jana 2005a] Jana, S.; Deb, J.K. Kinetic mechanism of streptomycin adenylyltransferase from a recombinant Escherichia coli (2005), Biotechnol. Lett., 27, 519-524.
[Jana 2005b] Jana, S.; Karan, G.; Deb, J.K. Purification of streptomycin adenylyltransferase from a recombinant Escherichia coli (2005), Protein Expr. Purif., 40, 86-90.
[Kim 2006] Kim, C.; Hesek, D.; Zajicek, J.; Vakulenko, S.B.; Mobashery, S. Characterization of the bifunctional aminoglycoside-modifying enzyme ANT(3)-Ii/AAC(6)-IId from Serratia marcescens (2006), Biochemistry, 45, 8368-8377.
[Jana 2006] Jana, S.; Chaudhuri, T.K.; Deb, J.K. Effects of guanidine hydrochloride on the conformation and enzyme activity of streptomycin adenylyltransferase monitored by circular dichroism and fluorescence spectroscopy (2006), Biochemistry (Moscow), 71, 1230-1237.
[Chen 2006] Chen, Y.G.; Qu, T.T.; Yu, Y.S.; Zhou, J.Y.; Li, L.J. Insertion sequence ISEcp1-like element connected with a novel aph(2) allele [aph(2)-Ie] conferring high-level gentamicin resistance and a novel streptomycin adenylyltransferase gene in Enterococcus (2006), J. Med. Microbiol., 55, 1521-1525.
[Ahmed 2009a] Ahmed, A.M.; Younis, E.E.; Ishida, Y.; Shimamoto, T. Genetic basis of multidrug resistance in Salmonella enterica serovars Enteritidis and Typhimurium isolated from diarrheic calves in Egypt (2009), Acta Trop., 111, 144-149.
[Ajiboye 2009] Ajiboye, R.M.; Solberg, O.D.; Lee, B.M.; Raphael, E.; Debroy, C.; Riley, L.W. Global spread of mobile antimicrobial drug resistance determinants in human and animal Escherichia coli and Salmonella strains causing community-acquired infections (2009), Clin. Infect. Dis., 49, 365-371.
[Mathew 2009] Mathew, A.G.; Liamthong, S.; Lin, J.; Hong, Y. Evidence of class 1 integron transfer between Escherichia coli and Salmonella spp. on livestock farms (2009), Foodborne Pathog. Dis., 6, 959-964.
[Randhawa 2009] Randhawa, G.J.; Chhabra, R.; Singh, M. Multiplex PCR-based simultaneous amplification of selectable marker and reporter genes for the screening of genetically modified crops (2009), J. Agric. Food Chem., 57, 5167-5172.
[Singh 2010] Singh, A.K.; Verma, S.S.; Bansal, K.C. Plastid transformation in eggplant (Solanum melongena L.) (2010), Transgenic Res., 19, 113-119.
[Ahmed 2009b] Ahmed, A.M.; Younis, E.E.; Osman, S.A.; Ishida, Y.; El-Khodery, S.A.; Shimamoto, T. Genetic analysis of antimicrobial resistance in Escherichia coli isolated from diarrheic neonatal calves (2009), Vet. Microbiol., 136, 397-402.
[Chen 2015] Chen, Y.; Naesvall, J.; Wu, S.; Andersson, D.I.; Selmer, M. Structure of AadA from Salmonella enterica: a monomeric aminoglycoside (3)(9) adenyltransferase (2015), Acta Crystallogr. Sect. D, 71, 2267-2277.
[Papadovasilaki 2015] Papadovasilaki, M.; Oberthür, D.; Gessmann, R.; Sarrou, I.; Betzel, C.; Scoulica, E.Petratos, K. Biophysical and enzymatic properties of aminoglycoside adenylyltransferase AadA6 from Pseudomonas aeruginosa (2015), Biochem. Biophys. Rep., 4, 152-157.
[Stern 2018] Stern, A.L.; Van der Verren, S.E.; Kanchugal P, S.; Naesvall, J.; Gutierrez-de-Teran, H.; Selmer, M. Structural mechanism of AadA, a dual-specificity aminoglycoside adenylyltransferase from Salmonella enterica (2018), J. Biol. Chem., 293, 11481-11490 .
[Prabhu 2020] Prabhu, D.; Rajamanikandan, S.; Saritha, P.; Jeyakanthan, J. Evolutionary significance and functional characterization of streptomycin adenylyltransferase from Serratia marcescens (2020), J. Biomol. Struct. Dyn., 38, 4418-4431 .
[Prabhu 2017] Prabhu, D.; Vidhyavathi, R.; Jeyakanthan, J. Computational identification of potent inhibitors for streptomycin 3 -adenylyltransferase of Serratia marcescens (2017), Microb. Pathog., 103, 94-106 .
[Zhang 2017] Zhang, G.; Leclercq, S.O.; Tian, J.; Wang, C.; Yahara, K.; Ai, G.; Liu, S.; Feng, J. A new subclass of intrinsic aminoglycoside nucleotidyltransferases, ANT(3'')-II, is horizontally transferred among Acinetobacter spp. by homologous recombination (2017), PLoS Genet., 13, e1006602 .